Reaction: betanidin quinone (MNXM1371266) + 2 H(+) (MNXM1) + 2 H2O (WATER) = Betanidin (MNXM1371737) + H2O2 (MNXM732620)
Mass and charge balanced.

The same reaction in each source database:
- MetaCyc: betanidin + hydrogen peroxide => betanidin quinone + 2 H2O

Names: peroxidase
EC numbers: 1.11.1.7 (peroxidase)
Source identifiers: MetaCyc RXN-8635
MetaNetX MNXR197125
